Cofactors VitB6Metabolism in Plasmodium falciparum
Subsystem of Plata2010_P_falciparum_iTH366 (BioModels MODEL1007060000), a genome-scale metabolic model of Plasmodium falciparum. It holds 9 reactions and 3 genes.

- Glyceraldehyde 3 phosphate + D Ribulose 5 phosphate + L Glutamine <=> Pyridoxal 5 phosphate + L Glutamate in the cytosol. rxn05144, encoded by PF11_0169.
- H2O_H2O + Pyridoxal 5 phosphate => Phosphate_HO4P + Pyridoxal_C8H9NO3 in the cytosol. pyridoxal_phosphatase (EC 3.1.3.74), no gene assigned.
- ATP_C10H12N5O13P3 + Pyridoxal_C8H9NO3 => ADP_C10H12N5O10P2 + H_H + Pyridoxal 5 phosphate in the cytosol. pyridoxal_kinase (EC 2.7.1.35), encoded by PFF0775w.
- H2O_H2O + Pyridoxamine 5 phosphate => Phosphate_HO4P + Pyridoxamine_C8H13N2O2 in the cytosol. pyridoxal_phosphatase (EC 3.1.3.74), no gene assigned.
- ATP_C10H12N5O13P3 + Pyridoxamine_C8H13N2O2 => ADP_C10H12N5O10P2 + H_H + Pyridoxamine 5 phosphate in the cytosol. pyridoxal_kinase (EC 2.7.1.35), encoded by PFF0775w.
- H2O_H2O + O2_O2 + Pyridoxamine 5 phosphate => Hydrogen peroxide + Ammonium_H4N + Pyridoxal 5 phosphate in the cytosol. pyridoxal 5'-phosphate synthase (EC 1.4.3.5), encoded by PF14_0570.
- O2_O2 + Pyridoxine 5 phosphate => Hydrogen peroxide + Pyridoxal 5 phosphate in the cytosol. pyridoxal 5'-phosphate synthase (EC 1.4.3.5), encoded by PF14_0570.
- H2O_H2O + Pyridoxine 5 phosphate => Phosphate_HO4P + Pyridoxine_C8H11NO3 in the cytosol. pyridoxal_phosphatase (EC 3.1.3.74), no gene assigned.
- ATP_C10H12N5O13P3 + Pyridoxine_C8H11NO3 => ADP_C10H12N5O10P2 + H_H + Pyridoxine 5 phosphate in the cytosol. pyridoxal_kinase (EC 2.7.1.35), encoded by PFF0775w.

Genes: PF14_0570, PFF0775w, PF11_0169